Rhizobial release and bacteroid differentiation within an infected plant cell of Medicago truncatula
Ethylene, a Hormone at the Center-Stage of Nodulation. Frédérique C. Guinel. Front Plant Sci. 2015;6:1121. PMC4714629, F2

Rhizobial release and bacteroid differentiation within an infected plant cell of Medicago truncatula. Once the rhizobia are released in the infection droplets, they divide and elongate. They later on differentiate into bacteroids; many bacterial genes, such as those necessary for division, are then turned off, whereas genes the products of which are necessary for bacteroid metabolism (nitrogenase, transporters, etc…) are turned on. As all these events are important steps in the symbiosis, they are controlled tightly and many genes and their products are implicated in their control. All proteins within a black box are known to be involved with the NF perception. Those in a green box are known to be part of the common symbiotic transduction pathway. Proteins in a blue box are thought to play a role in both the epidermal and cortical nodulation programs. Proteins in a brown box are not known to play a role early in the nodulation process; they may be specific for controlling these specific steps. NFs are continuously produced by rhizobia within the infection thread and when the rhizobia are released, the NFs are perceived by NFP and LYK3, the Nod factor receptors. These receptors are likely to be recruited in a micro-domain by SYMREM1 expressed in the plasmalemma of the infected cell. SNAREs and NF-YA1 are essential in bacterial release, whereas NAC074, VAMP721, and RSD are required for bacterial elongation. The bacteria differentiate once they have perceived the antimicrobial NCRs, which are found in the bacteroid after they crossed both symbiosome and bacterial membranes. DNF1 is necessary for the entry of NCRs in the symbiosome. Bacterial differentiation is also under the control of DNF2. Finally, MtNAC920 working in concert with CP2 trigger bacteroid senescence. The numbered stars represent potential location of ethylene signaling or action and the numbers correspond to the order in which these actions are reported in the text.
